Translation elongation factor 1, EEF1A1 variant complex
Organism: Homo sapiens
Complex Portal accession: CPX-26572
Also called: Elongation initiation complex; Eukaryotic elongation factor 1 complex; eEF1A1 complex; Elongation Factor eEF1A1 complex
Assembly: Homodimer

Complex catalyzes the GTP-dependent binding of aminoacyl-tRNA (aa-tRNA) to ribosomes's A-site during the elongation phase of protein biosynthesis. EEF1A1 belongs to the eEF1A family and is highly homologous to EEF1A2 (Q05639). Upon elongation initiation, GTP-bound eEF1A1 forms a ternary complex with aa-tRNA of any amino acid specificity. eEF1A1-GTP-aa-tRNA subsequently delivers aa-tRNA to the ribosomal pre-A site. aa-tRNA anticodon base-pairing to the mRNA codon in the A-site, promotes GTP hydrolysis, allowing aa-tRNA to be accommodated in the A-site. Eventually, the GDP-bound eEF1A leaves the ribosome. Ribosome-catalyzed peptide bond formation extends the protein chain, transferring it from the P-site peptidyl tRNA to the A-site aa-tRNA, extending it by one amino acid. With the exception of the hippocampus, the expression of EEF1A1 and EEF1A2 is thought to be mutually exclusive. EEF1A2 is generally restricted to muscle and brain tissue, whilst EEF1A1 is expressed in all other cell types. The tissue-specific suppression of EEF1A2 is thought to be mediated by miRNA, with loss of miRNA control an explanation for the increase in EEF1A2 expression in cancerous tissue.

Properties: One molecule of the eEF1B complex (CPX-26568) successfully binds six molecules of this complex to facilitate the exchange of eEF1A-bound GDP for another GTP molecule.

Gene Ontology: eukaryotic translation elongation factor 1 complex (GO:0005853); translation elongation factor activity (GO:0003746); translational elongation (GO:0006414); hydrolase activity (GO:0016787)

Components:
1. alpha-aminoacyl-tRNA (CHEBI:2651)
2. EEF1A1 (Elongation factor 1-alpha 1, UniProt P68104), 2 copies

Rhea reactions: RHEA:19669
Evidence: biological system reconstruction evidence based on homology evidence used in manual assertion (ECO:0005610)
References: PMID 36638793, PMID 36264623, PMID 36123449, PMID 37082266